MAPK3 (mitogen-activated protein kinase 3)
Homo sapiens, PhosphoSitePlus kinase-substrate dataset

Notation: residue and position, then seven residues on each side, with modifiable residues in lower case

Substrates (208):
- ABI1: S410 DIPMFDDsPPPPPPP (in vivo); S183 PPtQKPPsPPMsGRG (in vivo); S225 ARLGsQHsPGRtAsL (in vivo); S267 PIAVPtPsPPTIGPE (in vivo); T394 ENIADsPtPPPPPPP (in vivo); S392 VQENIADsPtPPPPP (in vivo); S216 VPNDyMtsPARLGsQ (in vivo); T265 GIPIAVPtPsPPTIG (in vivo)
- ADAM17: T735 kPFPAPQtPGRLQPA (in vivo and in vitro)
- ALOX5: S664 QLPYYYLsPDRIPNs (in vivo)
- AR: S651 GEASSTTsPTEETTQ (in vivo); S516 VSRVPYPsPTCVkSE (in vivo)
- ARHGEF2: T678 PGVELLLtPREPALP (in vivo); S959 SRLSPPHsPRDFTRM (in vivo and in vitro); T679 PGVELLLtPREPALP (in vivo)
- ARRB1: S412 EEEDGtGsPQLNNR_ (in vitro)
- ARRB2: S14 TRVFKKssPNCKLtV (in vitro); T276 FCKVYTItPLLSDNR in Arrestin_C (in vitro)
- ASB2: S371 RIRRSGVsPLHLAAE in Ank_2 (in vivo)
- ASL (argininosuccinate lyase): S417 LQELQTIsPLFSGDV (in vivo)
- ATF2: T69 sVIVADQtPtPtRFL (in vitro); T71 IVADQtPtPtRFLkN (in vivo and in vitro)
- BAD: S75 EIRsRHssyPAGtED in Bcl-2_BAD (in vivo)
- BAG3: S377 PVPCPPPsPGPsAVP (in vivo); T285 GsPARsstPLHsPsP (in vivo); S289 RsstPLHsPsPIRVH (in vivo)
- BANP: T337 VkSFSRRtPNSSSYC (in vivo); T352 PSEPMMStPPPASEL (in vivo)
- BAZ1B: S158 ksDGACDsPssDKEN (in vitro)
- BCL2: T74 ARtsPLQtPAAPGAA (in vitro); S87 AAAGPALsPVPPVVH (in vitro); T56 FSSQPGHtPHPAASR (in vitro)
- BCL2L11: S69 GPLAPPAsPGPFATR (in vivo and in vitro)
- BCL6: S333 KGLVsPQsPQKsDCQ (in vivo); S343 KsDCQPNsPTESCSS (in vivo)
- BLVRA: S230 LKRNRyLsFHFksGs in Biliv-reduc_cat (in vitro)
- BRAF: T401 sTtGLsAtPPAsLPG (in vivo and in vitro); T753 yACAsPKtPIQAGGy (in vivo); S151 VARsNPKsPQKPIVR (in vivo)
- CAD: T456 KVYFLPItPHYVTQV (in vivo)
- CALD1: S534 QSVDKVTsPTKV___ (in vivo); S759 ktPDGNksPAPKPsD in Caldesmon (in vitro); S789 QsVDKVtsPtKV___ (in vitro)
- CANX: S583 EDEILNRsPRNRKPR (in vivo)
- CAPN2: S50 GTLFQDPsFPAIPSA in Peptidase_C2 (in vivo and in vitro)
- CASP8: S387 yLEMDLSsPQTRYIP in Peptidase_C14 (in vivo)
- CASP9 (caspase 9): T125 PEVLRPEtPRPVDIG (in vivo)
- CDCA5: S209 DMtLPGIsPPPEKQK in Sororin (in vivo); S79 AVQsPRRsPRIsFFL (in vivo)
- CDK2: T160 GVPVRtytHEVVtLW in Pkinase (in vivo)
- CDKN1A: S98 GGRRPGTsPALLQGT (in vitro); S130 sGEQAEGsPGGPGDs (in vitro)
- CDKN1B: T187 NAGsVEQtPKKPGLR (in vitro)
- CEBPA: S21 PMsSHLQsPPHAPSS (in vivo and in vitro)
- CEBPB: T235 SsssPPGtPSPADAK (in vivo)
- CIC: S1389 sPRAILGsYRKKRKN (in vivo); S1409 sAPEDPtsPKRKMRR (in vivo)
- CIITA: S280 TVHGLPTsPDRPGsT (in vivo and in vitro); S288 PDRPGsTsPFAPsAT (in vivo)
- CREBBP: S93 IGNVSASsPVQQGLG (in vivo)
- CREM: S277 AsPGsLHsPQQLAEE (in vivo)
- CRTC3 (CREB regulated transcription coactivator 3): S391 RRRQPPVsPLtLsPG (in vivo)
- CTNND1 (catenin delta 1): T906 sLDNNystPNERGDH (in vivo and in vitro); T310 GtARRtGtPsDPRRR (in vitro); T308 DyGtARRtGtPsDPR (in vitro)
- CTTN: S405 KtQtPPVsPAPQPtE (in vivo and in vitro); S418 tEErLPssPVyEDAA (in vivo and in vitro)
- DAPK1 (death associated protein kinase 1): S734 NsSRFPPsPLASKPT (in vivo)
- DEPTOR: S235 MELLNEksPsSQEtH (in vivo and in vitro)
- DHPS: S233 KNHIPVFsPALTDGS in DS (in vivo and in vitro)
- DNM1L: S616 PIPIMPAsPQKGHAV (in vivo and in vitro)
- DUSP1: S359 SALSYLQsPITTsPS (in vivo and in vitro); S364 LQsPITTsPSC____ (in vivo and in vitro)
- DUSP4: S386 SSLPYLHsPITTsPS (in vivo); S391 LHsPITTsPSC____ (in vivo)
- DUSP5: S346 IGHLQTLsPDMQGAY (in vivo); T321 ESEILPStPNPQPPS (in vivo); S376 TVSELSRsPVATATS (in vivo)
- DUSP6: S174 LGGLRISsDSSsDIE (in vivo); S159 DGSCSSSsPPLPVLG (in vivo); S197 SATDSDGsPLSNSQP (in vivo); S300 CLAGISRsVTVTVAY in DSPc (in vivo)
- E2F4: S384 FAPLLRLsPPPGDHD (in vivo and in vitro); S244 QEASRPNsPQLTPTA (in vivo and in vitro)
- EGFR: T693 RELVEPLtPsGEAPN (in vivo and in vitro)
- EIF4EBP1: S65 FLMECrNsPVtktPP in eIF_4EBP (in vitro)
- EIF4G1: S1232 EAALPPVsPLKAALs (in vivo)
- ELK1: S389 LsPIAPRsPAKLSFQ (in vivo and in vitro); S383 IHFWSTLsPIAPRsP (in vivo and in vitro); S383 IHFWSTLsPIAPRsP (in vitro, mouse kinase)
- ELK4: S387 LsPVAPLsPARLQGA (in vivo and in vitro); S381 IHFWSTLsPVAPLsP (in vivo and in vitro)
- EP300: S2039 GLGQVGIsPLKPGTV in Creb_binding (in vivo); S1038 STSATQssPAPGQsk (in vivo)
- EPAS1: S672 APLGPPVsPPHVSTF (in vivo and in vitro); S484 SSCSTPNsPEDYYTS (in vivo)
- ERBB2: T701 TELVEPLtPsGAMPN (in vitro)
- ERBB4: S1051 NRSEIGHsPPPAyTP (in vivo); T699 TELVEPLtPSGTAPN (in vivo)
- ESR1 (estrogen receptor 1): S104 FPPLNsVsPsPLMLL in Oest_recep (in vivo); S118 LHPPPQLsPFLQPHG in Oest_recep (in vivo and in vitro); S106 PLNsVsPsPLMLLHP in Oest_recep (in vivo)
- ETV6: S257 ESHPKPSsPRQESTR (in vivo and in vitro); S213 DNMIRRLsPAERAQG (in vivo and in vitro)
- EWSR1 (EWS RNA binding protein 1): T79 QPPTGYTtPTAPQAY (in vivo)
- EXOC7 (exocyst complex component 7): S250 sSSGVPysPAIPNKR (in vivo)
- FBXW7: S176 KRKLDHGsEVRSFSL (in vivo and in vitro); T205 GLVPCSAtPTTFGDL (in vivo and in vitro)
- FGFR1: S777 SMPLDQysPsFPDTR (in vivo and in vitro)
- FGFR2: S780 SQPLEQYsPsYPDTR (in vivo and in vitro)
- FHOD1: S498 PAARtPQsPAPCVLL (in vitro)
- FOS: S374 PSSDSLSsPtLLAL_ (in vivo); T232 GGLPEVAtPESEEAF (in vivo); T331 CtPVVTCtPSCTAYT (in vivo); T325 TELEPLCtPVVTCtP (in vivo)
- FOSL2 (FOS like 2, AP-1 transcription factor subunit): T322 SDsLNsPtLLAL___ (in vivo); S320 QSSDsLNsPtLLAL_ (in vivo)
- FOXO3: S294 QLskWPGsPtsRsSD (in vivo); S425 TKGsGLGsPtSSFNS (in vivo); S12 PAsPAPLsPLEVELD (in vitro); S344 QDDDAPLsPMLYSSS (in vivo)
- GAB2: S623 ALDFQPssPsPHRKP (in vivo and in vitro)
- GATA6: S266 VSARFPYsPsPPMAN in GATA-N (in vivo)
- GLE1: S99 ssAFsPAsPAtPNGT (in vitro); T102 FsPAsPAtPNGTKGk (in vitro); S93 PKsPDAssAFsPAsP (in vitro); S92 VPKsPDAssAFsPAs (in vitro); S88 QPSFVPKsPDAssAF (in vitro)
- GLRA1: S408 PPPAPSKsPEEMRKL (in vivo)
- GORASP2: T222 LPGQMAGtPItPLKD (in vitro); T225 QMAGtPItPLKDGFT (in vitro)
- GRB10: S476 MNILGsQsPLHPSTL (in vivo, hamster kinase); S150 PELCGPGsPPVLtPG (in vivo, hamster kinase)
- GRHL1: S76 KVPRERRssTAKPEV (in vivo)
- GSK3B: T43 kVTTVVAtPGQGPDR (in vivo)
- GTF2I: S633 QsPKRPRsPGSNSKV (in vivo and in vitro); S627 INTKALQsPKRPRsP (in vivo and in vitro)
- HDAC6: S1035 DHQtPPtsPVQGttP (in vitro); T1031 ASStDHQtPPtsPVQ (in vivo and in vitro)
- HNF4A: S148 RssyEDssLPsINAL (in vitro); S147 RRssyEDssLPsINA (in vitro); S313 GkIkRLRsQVQVsLE in Hormone_recep (in vitro); S262 CPELAEMsRVsIRIL in Hormone_recep (in vitro); S138 QNERDRIstRRssyE (in vitro); T469 AIPQPtItKQEVI__ (in vitro); T166 EVLSRQItsPVsGIN (in vitro); S95 VRKNHMYsCRFsRQC in zf-C4 (in vitro); T467 LsAIPQPtItKQEVI (in vitro); S142 DRIstRRssyEDssL (in vitro); T139 NERDRIstRRssyED (in vitro); S143 RIstRRssyEDssLP (in vitro); S167 VLSRQItsPVsGING (in vitro); S461 AtIVkPLsAIPQPtI (in vitro); S151 yEDssLPsINALLQA (in vitro); S265 LAEMsRVsIRILDEL in Hormone_recep (in vitro)
- HNRNPK: S284 rrDyDDMsPrrGPPP (in vivo and in vitro); S353 DSAIDTWsPSEWQMA (in vitro)
- HSF1: S307 EPPsPPQsPRVEEAs in Vert_HS_TF (in vitro); S326 ssVDtLLsPTALIDs in Vert_HS_TF (in vivo)
- HSF4: S298 LLkEEPAsPGGDGEA (in vivo and in vitro)
- HSPB8: S24 RRDPFRDsPLsSRLL (in vitro); T87 GVPAEGRtPPPFPGE (in vitro); S27 PFRDsPLsSRLLDDG (in vitro)
- IL2RB: T476 PQPLGPPtPGVPDLV (in vivo)
- IRS1: S616 DDGyMPMsPGVAPVP (in vivo)
- ISX (intestine specific homeobox): S183 RRLAPPTsCCPSAQD (in vivo and in vitro)
- ITGB4: S1356 ysDDVLRsPSGsQRP (in vivo)
- JUN (Jun proto-oncogene, AP-1 transcription factor subunit): S73 VGLLkLAsPELERLI in Jun (in vivo and in vitro); S63 kNsDLLtsPDVGLLk in Jun (in vivo and in vitro)
- KARS1: S207 PYEITLLsPCLHMLP (in vitro)
- KRT8: S432 sAyGGLtsPGLsysL (in vivo and in vitro)
- LAT: T155 PSAPALStPGIRDSA in LAT (in vivo and in vitro)
- LCK (LCK proto-oncogene, Src family tyrosine kinase): S59 EGSNPPAsPLQDNLV (in vitro)
- LIFR: S1044 WNLVsPDsPRsIDSN (in vivo and in vitro); S1044 WNLVsPDsPRsIDSN (in vivo, rat kinase)
- LIMA1: S604 FQstsVKsPKtVsPP (in vitro); S374 AssLsEssPPKAMKK (in vitro); S362 PVHPkPLsPDsRAss (in vitro)
- LIN28A: S200 EEEEEIHsPtLLPEA (in vivo and in vitro)
- LRP6: S1490 AILNPPPsPAtERsH (in vivo and in vitro); T1572 EPVPPPPtPRsQyLs (in vivo)
- LYL1: S36 APPPKPAsPGPPQVE (in vitro)
- MAFG: S124 FARTVARsPVAPARG (in vivo and in vitro)
- MAGEA11 (MAGE family member A11): S174 EsPsPPQsPQEESFs in MAGE_N (in vivo and in vitro)
- MAP2K1: T292 EtPPRPRtPGRPLss in Pkinase (in vivo and in vitro); T286 VEGdAAEtPPRPRtP in Pkinase (in vivo and in vitro)
- MAP3K11: S758 GtPGtPRsPPLGLIS (in vitro); S705 FSLKtPDsPPtPAPL (in vitro)
- MAPK3: T207 FLtEyVAtRWyrAPE in Pkinase (in vitro); Y204 HtGFLtEyVAtRWyr in Pkinase (in vitro)
- MAPK7: T733 LPPVFsGtPKGSGAG (in vivo)
- MAPT: T231 KKVAVVRtPPKsPss (in vitro); S199 GDRsGyssPGsPGtP (in vivo and in vitro); S396 GAEIVyKsPVVsGDt (in vivo and in vitro); S404 PVVsGDtsPRHLsNV (in vitro); S262 NVKskIGstENLkHQ in Tubulin-binding (in vivo); T153 DGKtKIAtPRGAAPP (in vitro); S46 tDAGLkEsPLQtPtE (in vitro); S202 sGyssPGsPGtPGsR (in vitro); T217 sRtPsLPtPPtREPK (in vitro); T50 LkEsPLQtPtEDGsE (in vitro); T181 ktPPAPktPPssGEP (in vivo and in vitro); T175 AtRIPAktPPAPktP (in vitro); T212 tPGsRsRtPsLPtPP (in vitro); T205 ssPGsPGtPGsRsRt (in vitro); S422 GsIDMVDsPQLAtLA (in vitro); S235 VVRtPPKsPssAKsR (in vitro)
- MARCKS (myristoylated alanine rich protein kinase C substrate): S46 VKVNGDAsPAAAEsG in MARCKS (in vitro)
- MARS1: S209 LQkQPQPsPAEGRAV (in vivo and in vitro); S825 GGGQAktsPKPAVVE (in vivo and in vitro)
- MAZ: T72 AAPAPPPtPQAPAAE (in vivo and in vitro)
- MBP: T232 KNIVTPRtPPPSQGK in Myelin_MBP (in vitro)
- MCL1: T92 EVPDVTAtPARLLFF (in vitro); T163 tDGsLPstPPPAEEE (in vivo and in vitro)
- MCRIP1: T30 PsSsEIFtPAHEENV in FAM195 (in vivo); S21 kRtssPRsPPsSsEI in FAM195 (in vivo)
- MCTS1: T81 REGPFYPtLRLLHkY in Pre-PUA (in vitro)
- MED1: T1457 HsKsPAytPQNLDsE (in vivo); T1032 SSSNRPFtPPTsTGG (in vivo)
- MED14: S986 NEDDNPPsPIGGDMM (in vivo)
- METTL3: S43 rNPEAALsPTFRsDs (in vivo); S525 YGMIERLsPGTRKIE in MT-A70 (in vivo); S50 sPTFRsDsPVPtAPt (in vivo)
- MITF: S73 PGSSAPNsPMAMLTL in MITF_TFEB_C_3_N (in vivo)
- MKNK1: T385 APEKGLPtPQVLQRN (in vitro)
- MRTFA: S454 tGstPPVsPtPsERS (in vivo)
- MTMR2: S58 StSADNFsPDLRVLR (in vivo and in vitro)
- MYB: S532 KIkQEVEsPtDKSGN in Cmyb_C (in vivo and in vitro)
- MYC (MYC proto-oncogene, bHLH transcription factor): S77 LLPtPPLsPsRRsGL in Myc_N (in vivo); S77 LLPtPPLsPsRRsGL in Myc_N (in vivo, rat kinase)
- MYCN: S62 LLPtPPLsPsrGFAE in Myc_N (in vivo)
- MYLK (myosin light chain kinase): T978 VPPPKPAtPDFRSVL (in vitro); S1779 sstGsPtsPLNAEKL (in vitro); S947 EEERKVHsPQQVDFR (in vitro)
- NCF1: S348 PGPQsPGsPLEEERQ (in vitro); S345 QARPGPQsPGsPLEE (in vivo and in vitro)
- NCKIPSD: T242 PGSSCSPtPPPVPRr (in vivo and in vitro)
- NCOA1: T1179 NYGTNPGtPPASTsP in DUF1518 (in vivo); S1185 GtPPASTsPFSQLAA in DUF1518 (in vivo)
- NCOA2: S736 tIkQEPVsPkkKENA in DUF4927 (in vitro)
- NFATC1 (nuclear factor of activated T cells 1): S172 YRDPsCLsPASSLSS (in vitro)
- NFATC4: S676 SNGRRKRsPTQSFRF in RHD_dimer (in vivo and in vitro)
- NOS2: S745 KSRQNLQsPTSSRAT in FAD_binding_1 (in vivo and in vitro)
- NOXA1: S282 VGKQAPLsPGLPAMG (in vivo)
- NR3C1: S226 IDENCLLsPLAGEDD in GCR (in vivo)
- NR3C2: S196 EKSPSVCsPLNMTSS (in vivo and in vitro); S263 NVGsPLssPLSSMKS (in vivo and in vitro); S227 FGSFPVHsPITQGTP (in vivo and in vitro); S361 TLRDVVPsPDTQEKG (in vivo and in vitro); S287 SVKsPVSsPNNVTLR (in vivo and in vitro); S238 QGTPLTCsPNVENRG (in vivo and in vitro)
- NUP153: T388 VyFkPsLtPsGEFRK in Nup153 (in vivo and in vitro); T369 PPVQRLMtPKPVsIA in Nup153 (in vitro); S516 TNKVQMtsPsstGsP in Nup153 (in vitro); S257 ktsQLGDsPFyPGkT in Nup153 (in vitro); S338 IVssPLNsPLDrsGI in Nup153 (in vitro); S320 QsLEkMssPLADAkR in Nup153 (in vitro); S529 sPMFKFSsPIVKsTE in Nup153 (in vivo and in vitro); S334 RIPsIVssPLNsPLD in Nup153 (in vitro); T413 TGYEkNMtPGQNREQ in Nup153 (in vitro); S522 tsPsstGsPMFKFSs in Nup153 (in vitro)
- NUP214: S1809 NAPAFGQsPGFGQGG (in vitro); S1710 VSSSGFSsPAFGTTA (in vitro)
- NUP50: S315 TQSkPVSsPFPTkPL (in vivo and in vitro); S221 kVAAEtQsPsLFGst (in vivo and in vitro)
- OSBP2: S762 ECSKVMHssPssPsS in Oxysterol_BP (in vitro); S766 VMHssPssPsSDGKQ in Oxysterol_BP (in vitro); S768 HssPssPsSDGKQKT in Oxysterol_BP (in vitro); S763 CSKVMHssPssPsSD in Oxysterol_BP (in vitro)
- PALLD: S808 PPPPPVFsPTAAFPV (in vivo and in vitro); S688 APRsAPPsPPFPPPP (in vivo and in vitro)
- PCBP2: S272 FsGIEsssPEVkGyW (in vivo and in vitro); T213 SASFPHTtPSMCLNP (in vivo and in vitro); S173 MLETLSQsPPKGVtI (in vivo and in vitro); S189 yRPkPsssPVIFAGG (in vivo and in vitro)
- PDE4D: S579 YQSTIPQsPSPAPDD (in vivo and in vitro); S651 YQSTIPQsPSPAPDD (in vitro)
- PGR: S294 APMAPGRsPLATTVM in Prog_receptor (in vivo and in vitro)
- PIP5K1C: S650 DERSWVysPLHYSAQ (in vitro)
- PKM: S37 MCRLDIDsPPItARN (in vivo)
- PLCB1: S982 KkKsEPssPDHGssT (in vivo and in vitro)
- PML: T28 PTMPPPEtPSEGRQP (in vivo); S527 PHLDGPPsPRsPVIG in DUF3583 (in vivo); S530 DGPPsPRsPVIGsEV in DUF3583 (in vivo); S38 EGRQPsPsPsPTERA (in vivo); S36 PSEGRQPsPsPsPTE (in vivo); S40 RQPsPsPsPTERAPA (in vivo)
- POU5F1: S111 EsNsDGAsPEPCtVt (in vivo)
- PTPN12: S571 KtVsLtPsPtTQVEt (in vivo and in vitro)
- PTPRCAP (protein tyrosine phosphatase receptor type C associated protein): S163 EGDLVLGsPGPASAG in PTPRCAP (in vivo and in vitro)
- PXN: S83 FIHQQPQsssPVyGs in Paxillin (in vivo); S126 sFPNKQKsAEPsPtV in Paxillin (in vivo); S130 KQKsAEPsPtVMSts in Paxillin (in vivo)
- RAB5A: S123 kELQRQAsPNIVIAL in Ras (in vitro)
- RAC1: T108 VrHHCPNtPIILVGT in Ras (in vivo and in vitro)
- RAF1 (Raf-1 proto-oncogene, serine/threonine kinase): S301 sssPNNLsPtGWsQP (in vivo and in vitro); S289 RsHsEsAsPsALsss (in vivo and in vitro); S296 sPsALsssPNNLsPt (in vivo and in vitro)
- RARG: S79 EMVPSsPsPPPPPRV (in vitro)
- REST: S861 sVsTEDLsPPsPPLP (in vivo); S864 TEDLsPPsPPLPKEN (in vivo)
- RHOA: S88 LMCFSIDsPDSLENI in Ras (in vivo and in vitro); T100 ENIPEKWtPEVkHFC in Ras (in vivo and in vitro)
- RPS3: T42 sGVEVRVtPTRtEII in KH_2 (in vivo and in vitro)
- RPS6KA1: T573 AENGLLMtPCytANF in Pkinase (in vivo, rat kinase)
- RPS6KA5: S360 TEMDPTYsPAALPQS in Pkinase_C (in vivo); T581 PDNQPLKtPCFTLHY in Pkinase (in vivo)
- RPS6KB1: S447 GsPRtPVsPVkFsPG (in vitro, mouse kinase); T444 RFIGsPRtPVsPVkF (in vitro, mouse kinase); S434 sFEPKIRsPRRFIGs (in vitro, mouse kinase)
- RPTOR: S696 EKNyALPsPAttEGG (in vivo and in vitro); S863 LtQsAPAsPtNkGVH (in vivo and in vitro); S8 MESEMLQsPLLGLGE (in vivo and in vitro)
- RRAS: S201 QEQELPPsPPsAPRK (in vivo and in vitro)
- RRAS2: S186 QEQECPPsPEPtRkE (in vivo and in vitro)
- RRN3: S633 SFDTHFRsPssSVGs (in vivo)
- RSPH3: T286 AFLDRPPtPLFIPAK in Radial_spoke_3 (in vivo and in vitro)
- RUNX1: S276 DTRQIQPsPPWSYDQ (in vivo); T300 sPSVHPAtPIsPGRA (in vivo); S303 VHPAtPIsPGRASGM (in vivo); S462 AEGSHSNsPTNMAPS in RunxI (in vivo); S293 QYLGSIAsPSVHPAt (in vivo); S266 QYLGsIAsPsVHPAt (in vivo and in vitro, rat kinase); S249 DTRQIQPsPPWsyDQ (in vivo and in vitro, rat kinase)
- RUNX2: S312 SYLSQMTsPsIHSTT (in vivo and in vitro); S294 DPRQAQSsPPWSYDQ (in vivo and in vitro); S43 PGKMSDVsPVVAAQQ (in vitro); S24 FFWDPSTsRRFsPPS (in vitro); S314 LSQMTsPsIHSTTPL (in vitro); S503 ADGsHSSsPTVLNSS in RunxI (in vitro); S340 TDVPRRIsDDDTATs (in vitro); S28 PSTsRRFsPPSssLQ (in vitro); S275 PsLNSAPsPFNPQGQ (in vitro)
- RXRA: S260 NMGLNPssPNDPVtN in Hormone_recep (in vivo and in vitro)
- SEC16A: T593 GsVsQPstPsPPKPt (in vivo and in vitro)
- SH2B1 (SH2B adaptor protein 1): S96 PPILAPLsPGAEIsP (in vitro)
- SHARPIN: S146 ACPVsLPsPPEAStL (in vivo and in vitro); T309 APREAPAtGPsPQHP (in vitro); S165 PEADLPRsPGNLtER (in vivo and in vitro)
- SHOC2: T507 GLGENLLtHLPEEIG in LRR_8 (in vivo)
- SLC6A4: T616 IKsItPEtPTEIPCG (in vitro)
- SMAD2: S255 ELsPTTLsPVNHsLD (in vivo and in vitro); S250 TGsPAELsPTTLsPV (in vivo and in vitro); S245 NQsMDTGsPAELsPT (in vivo and in vitro); T8 MsSILPFtPPVVkRL (in vivo and in vitro); T220 QSNYIPEtPPPGYIS (in vivo and in vitro)
- SMAD3: S208 DAGsPNLsPNPMsPA (in vivo, rat kinase)
- SMAD4: T277 GSRtAPYtPNLPHHQ (in vivo)
- SMURF1: T223 DVRGSLQtPQNRPHG (in vivo and in vitro)
- SORBS3 (sorbin and SH3 domain containing 3): S188 DGPQLPTsPRLTAAA (in vivo)
- SP1: S59 GGQEsQPsPLALLAA (in vivo and in vitro); T739 sEGSGtAtPSALITT (in vivo and in vitro); T453 SGPIIIRtPTVGPNG (in vivo); T739 sEGSGtAtPSALITT (in vivo, rat kinase); T453 SGPIIIRtPTVGPNG (in vivo, rat kinase)
- SP3: S73 CsKIGPPsPGDDEEE (in vivo)
- SPHK1: S225 VGSKTPAsPVVVQQG (in vivo)
- SPHK2: T614 AFRLEPLtPRGVLTV in YegS_C (in vivo and in vitro); S387 PATVEPAsPTPAHSL (in vivo and in vitro)
- SREBF1: S117 YPSMPAFsPGPGIkE (in vivo and in vitro)
- SREBF2: S432 NQNVLLMsPPASDSG (in vivo and in vitro); S455 SIDSEPGsPLLDDAK (in vivo and in vitro)
- STAT1: S727 TDNLLPMsPEEFDEV in STAT1_TAZ2bind (in vivo)
- STAT3: S727 NtIDLPMsPrTLDSL (in vivo)
- STAT5A: S780 DsLDsRLsPPAGLFT (in vivo and in vitro)
- STMN1: S25 QAFELILsPrskEsV in Stathmin (in vitro); S38 sVPEFPLsPPkKkDL in Stathmin (in vitro)
- SULT4A1: T11 SEAEtPStPGEFESK (in vitro)
- SYMPK: T1257 VGEDAMKtPsPAAED (in vivo)
- SYN3: S470 PQGQQPLsPQsGsPQ (in vitro, mouse kinase)
- TAB1: S438 tPTLTNQsPTLtLQS (in vivo)
- TAL1 (TAL bHLH transcription factor 1, erythroid differentiation factor): S122 DGRMVQLsPPALAAP (in vivo)
- TAL2: S100 LENYQVPsPGPSHHI (in vitro)
- TH: S35 AIMVRGQsPRFIGRR in TOH_N (in vitro); S58 SYTPTPRsPRFIGRR in TOH_N (in vitro); S62 SYTPTPRsPRFIGRR in TOH_N (in vitro); S31 KQAEAIMsPRFIGRR in TOH_N (in vitro)
- THRB (thyroid hormone receptor beta): S142 IQKNLHPsYSCkYEG in zf-C4 (in vivo and in vitro)
- TOB1: S154 SSVSSsPsPPFGHSA (in vivo and in vitro); S152 PASSVSSsPsPPFGH (in vivo and in vitro); S164 FGHSAAVsPTFMPRS (in vivo and in vitro)
- TOP2A: S1247 kNENtEGsPQEDGVE (in vitro); S1361 sPPKTKtsPKLsNkE (in vitro); S1354 DFVPsDAsPPKTKts (in vitro); S1393 GsVPLsssPPAtHFP (in vitro); S1213 QMAEVLPsPRGQRVI (in vitro)
- TP53: S392 FktEGPDsD______ (in vitro); S15 PsVEPPLsQEtFsDL in P53_TAD (in vivo)
- TPD52: S40 GNssPPGsPTLQKFG (in vivo and in vitro)
- TRAP1: S511 NrHLAEHsPyyEAMk in HSP90 (in vivo)
- TRPV3: T264 EGFYFGEtPLALAAC in Ank (in vivo)
- TSC2: S664 KkTSGPLsPPTGPPG in Tuberin (in vivo)
- TTK: S821 GQLVGLNsPNsILkA (in vivo)
- TWIST1 (twist family bHLH transcription factor 1): S68 GGGDEPGsPAQGkRG (in vivo and in vitro)
- USP11: S948 GssGAPAsPACssPP (in vivo)
- WASF2: S343 PPPVGFGsPGtPPPP (in vivo); S351 PGtPPPPsPPSFPPH (in vivo); T346 VGFGsPGtPPPPsPP (in vivo)
- WTAP: S341 AGYESVDsPtGsENs (in vivo); S306 tEDDFPssPGNGNKs (in vivo); T148 ELSAWkFtPDSQTGK in Wtap (in vivo)
- WWC1: S548 SsPSPPCsPLMADPL (in vivo and in vitro); S542 sPRSsLSsPSPPCsP (in vitro)
- XBP1: S68 RQRLTHLsPEEkALR in bZIP_2 (in vivo); S181 QQVQAQLsPLQNISP (in vivo)
- YTHDF2: S39 DDFEPyLsPQARPNN (in vivo and in vitro); T381 SQAGSGstPsEPHPV (in vivo and in vitro)
